MNXR169699: reticuline N-methyltransferase

Reaction: S-adenosyl-L-homocysteine + (R)-tembetarine + H(+) = S-adenosyl-L-methionine + (R)-reticuline
Mass and charge balanced.
EC numbers: 2.1.1.337 (reticuline N-methyltransferase)

The same reaction in each source database:
- Rhea 51516: (R)-reticuline + S-adenosyl-L-methionine = (R)-tembetarine + S-adenosyl-L-homocysteine + H(+)
